Organism: Pseudomonas aeruginosa PAO1
Source: PAMDB

Proteins
L-asparaginase 1 (ansA, PA2253)

Metabolites
Water; Ammonium; L-aspartate; L-Asparagine

Pathway: L-asparagine degradation I (ASPARAGINE-DEG1-PWY)